NCKAP1L (NCK-associated protein 1-like)
Signalling relations curated in SPIKE. Organism: Homo sapiens.

Interacts with: GAS7 [PMID 16055720]